EC 2.7.1.1: hexokinase (BRENDA) (part 7 of 17)
Reaction: ATP + D-hexose = ADP + D-hexose 6-phosphate
Cloning in Homo sapiens: expressed in Saccharomyces cerevisiae strain DBY1315 [Riera 2008]; wild type, mutant V62M,and G72R recombinant full-length human beta-cell glucokinases are expressed in Escherichia coli BL21(DE3) cells [Sun 2009]; expressed in Escherichia coli BL21(DE3) cells [Antoine 2009, Zhang 2009b, Molnes 2008]; wild type and mutant enzymes are expressed as N-terminal hexa-histidine tagged polypeptides in glucokinase-deficient Escherichia coli K-12 strain BM5340(DE3) [Larion 2009]; expressed in Escherichia coli strain M15 [Zhang 2009c]; expressed in Escherichia coli as a His-tagged fusion protein [Petit 2011, Bourbonais 2012, Li 2010, Mao 2012, Liu 2011, Larion 2012]; expressed in Escherichia coli as a GST-fusion protein [Zelent 2011, Zelent 2012]; expressed in Escherichia coli as a GST-tagged fusion protein [Molnes 2011]; transfection of U-2OS cell [Bryan 2015]; expression in Escherichia coli using Champion pET SUMO expression system [Nawaz 2018]
Purification in Homo sapiens: 13fold [Liu 1991]; recombinant hexokinase I expressed in Escherichia coli BL21(DE3) [Liu 1991, Aleshin 1998a]; from erythrocytes: 110000fold, and from heart [Haritos 1986]; from blood: 175000fold, from heart: 1700fold [Haritos 1981]; partial, from adult and fetal erythrocytes, 1000-2000fold [Stocchi 1982]; soluble hexokinase type I with 2 unseparated subtypes, 11600fold [Magnani 1988]; recombinant wild-type and nondimerizing mutant hexokinase I, expressed in Escherichia coli ZSC13 [Aleshin 1999]; 120fold: recombinant carboxyl-domain of hexokinase type III, partial: hexokinase type III from lymphocytes [Palma 1996]; recombinant full-length HK I, truncate form lacking the first 11 amino acids named HK-11aa, 50 kDa C-terminal half containing the catalytic domain [Bianchi 1998]; recombinant wild-type and mutant enzymes from Escherichia coli to homogeneity [Marotta 2005]; recombinant N-terminally His6-tagged pancreatic enzyme from Escherichia coli by nickel affinity chromatography to over 90% purity [Brocklehurst 2004]; recombinant FLAG-tagged hepatic wild-type and mutant enzymes from Escherichia coli strain DH5 alpha by ion exchange and glucosamine affinity chromatography, and gel filtration [Kamata 2004]; recombinant [Kim 2007a]; wild type, mutant V62M, and E300K GST-glucokinase proteins [Gloyn 2005]; recombinant enzyme [Anderka 2008, Jeong 2007b]; glutathione S-transferase (GST)-GlkB fusion proteins, wild-type and mutant [Estalella 2008]; nickel and FLAG affinity column chromatography and gel filtration [Ralph 2008]; phenyl-Sepharose column chromatography, ammonium sulfate precipitation, Q-Sepharose column chromatography, glutathione-Sepharose 4B column chromatography [Sun 2009]; Ni-NTA column chromatography, Hitrap Q FF column chromatography, and Superdex 200 gel filtration [Antoine 2009]; HisTrap column chromatography and Superose 6 gel filtration [Larion 2009]; Ni-NTA column chromatography [Zhang 2009b]; glutathione Sepharose column chromatography, Sephadex G-25 gel filtration [Molnes 2008]; Ni-NTA resin column chromatography [Zhang 2009c]; using Ni-NTA chromatography followed by ion-exchange chromatography on a HiTrap Q FF column and gel filtration on a Superdex 200 column [Petit 2011]; using Ni-NTA chromatography [Li 2010, Mao 2012, Liu 2011, Larion 2012]
Application in Homo sapiens: diagnostics (increased proportion of hexokinase II is used as a marker for brain tumors) [Muzi 2001]; pharmacology (enzyme is a target for activator drug design in therapy of type 2 diabetes mellitus) [Grimsby 2003]; analysis (detection of glucose-induced conformational change in hexokinase II using fluorescence complementation assay) [Jeong 2007a]; medicine (HK II gene can act as a crucial therapeutic target for slowing colon cancer growth) [Peng 2008]; medicine (activation of glucokinase as glucose lowering therapy for type 2 diabetes) [Coghlan 2008]; medicine (glucokinase is a potential therapeutic target for treating maturity-onset diabetes of the young and persistent hyperinsulinemic hypoglycemia of infancy) [Zhang 2009c]; medicine (in cancer cells, elevated hexokinase-2 expression is induced by activated PI3K/Akt signaling. Hexokinase-2 is overexpressed in 83.3% of specimens detected and is closely correlated with Ki67, a cell proliferation index. Silencing of endogenous hexokinase-2 results in decreased aerobic glycolysis. Inhibition of PI3K/Akt signaling also suppresses aerobic glycolysis and this effect can be reversed by reintroduction of hexokinase-2. Knockdown of HK2 leads to increased cell apoptosis and reduced ability of colony formation) [Zhuo 2015]; medicine hexokinase-II binds to the voltage-dependent anion channel located on the mitochondrial outer membrane. When bound, hexokinase-II is blocking a major cell death pathway. A series of truncations and point mutations to the N-terminal end of hexokinase-II identify the binding site to the channel within the first 10 amino acids [Bryan 2015]; medicine (HIV-1 induces a robust increase in hexokinase-1 expression. Hexokinase enzymatic activity is significantly inhibited in HIV-1 infected peripheral blood mononuclear cells and in phorbol 12-myristate 13-acetate differentiated U1 cells. Increased levels of mitochondria-bound hexokinase -1are observed in phorbol 12-myristate 13-acetate-induced U1 cells and in the HIV-1 accessory protein, viral protein R transduced U937 cell derived macrophages. Dissociation of hexokinase-1 from mitochondria in U1 cells using clotrimazole induces mitochondrial membrane depolarization and caspase-3/7 mediated apoptosis. Dissociation of hexokinase-1 from mitochondria in viral protein R transduced U937 also activates caspase-3/7 activity) [Sen 2015]; medicine (28-homobrassinolide is able to protect or restore the native structure of hexokinase when exposed to diabetic levels of glucose) [Pandurangan 2016]
Names used in Homo sapiens: hexokinase IV [Brocklehurst 2004, Estalella 2008, Ralph 2008, Antoine 2009, Larion 2009, Pfefferkorn 2009, Grimsby 2008]; GK [Grimsby 2003]; glucokinase [Kim 2007a, Agius 2008, Riera 2008, Veiga-da-Cunha 2009, Ralph 2008, Larion 2009, Pfefferkorn 2009, Zhang 2009b, Christesen 2008, Grimsby 2008, Coghlan 2008, Molnes 2008, Beer 2009, Osbak 2009, Zhang 2009c, Li 2010, Molnes 2011, Liu 2011]; hexokinase II [Jeong 2007a, Peng 2008, Heneberg 2019]; HK II [Peng 2008]; GlkB [Estalella 2008]; glucokinase B [Estalella 2008]; HXK II [Jeong 2007b]; type II hexokinase [Jeong 2007b]; GKbeta [Riera 2008]; hexokinase D [Ralph 2008, Grimsby 2008]; MODY2 glucokinase [Sun 2009]; hexokinase Dor [Antoine 2009]; hexokinase II (isozyme) [Ahn 2009]; HKII (isozyme) [Ahn 2009]; GCK [Christesen 2008, Beer 2009, Osbak 2009, Larion 2012, Ermakova 2016, Casey 2016, Tesinsky 2019]; ATP: D-glucose 6-phosphotransferase [Grimsby 2008]; ATP: D-hexose 6-phosphotransferase [Molnes 2008]; hGK isoform 1 [Molnes 2008]; LGK2 [Zhang 2009c]; liver glucokinase isoform 2 [Zhang 2009c]; glucokinase 1 [Petit 2011, Zelent 2011, Bourbonais 2012, Zelent 2012, Mao 2012]; hGK [Molnes 2011]; hexokinase 2 [Wolf 2011, Lin 2015, Heneberg 2019, Liu 2020, Nawaz 2018, Bao 2018, Yin 2019]; HK2 [Wolf 2011, Liu 2020, Nawaz 2018, Bao 2018, Yin 2019]; hexokinase 1 [Lin 2015]; hexokinase-1 [Kumar 2015]; HK-1 [Sen 2015]; NfGlck [Milanes 2019]; hexokinase 3 [Heneberg 2019]; hexokinase I [Heneberg 2019]; hexokinase III [Heneberg 2019]; HKI [Heneberg 2019]; HKII [Heneberg 2019]; HKIII [Heneberg 2019]; HK-R [Aljamal 2017]; HKDC1 [Khan 2018]
pH Optimum in Homo sapiens: 8.5 8.7 [Simcikova 2019]

References:
[Liu 1991] Liu, F.; Dong, Q.; Myers, A.M.; Fromm, H.J. Expression of human brain hexokinase in Escherichia coli: Purification and characterization of the expressed enzyme (1991), Biochem. Biophys. Res. Commun., 177, 305-311.
[Haritos 1986] Haritos, A.A.; Rosemeyer, M.A. Purification and physical properties of hexokinase from human erythrocytes (1986), Biochim. Biophys. Acta, 873, 335-339.
[Haritos 1981] Haritos, A.A.; Rosemeyer, M.A. The purification and properties of human hexokinase (1981), Biochem. Soc. Trans., 9, 245.
[Stocchi 1982] Stocchi, V.; Magnani, M.; Canestrari, F.; Dacha, M.; Fornaini, G. Multiple forms of human red blood cell hexokinase. Preparation, characterization, and age dependence (1982), J. Biol. Chem., 257, 2357-2364.
[Magnani 1988] Magnani, M.; Stocchi, V.; Serafini, G.; Chiarantini, L.; Fornaini, G. Purification, properties, and evidence for two subtypes of human placenta hexokinase type I (1988), Arch. Biochem. Biophys., 260, 388-399.
[Aleshin 1998a] Aleshin, A.E.; Zeng, C.; Bourenkov, G.P.; Bartunik, H.D.; Fromm, H.J.; Honzatko, R.B. The mechanism of regulation of hexokinase: New insights from the crystal structure of recombinant human brain hexokinase complexed with glucose and glucose-6-phosphate (1998), Structure, 6, 39-50.
[Aleshin 1999] Aleshin, A.E.; Malfois, M.; Liu, X.; Kim, C.S.; Fromm, H.J.; Honzatko, R.B.; Koch, M.H.J.; Svergun, D.I. Nonaggregating mutant of recombinant human hexokinase I exhibits wild-type kinetics and rod-like conformations in solution (1999), Biochemistry, 38, 8359-8366.
[Muzi 2001] Muzi, M.; Freeman, S.D.; Burrows, R.C.; Wiseman, R.W.; Link, J.M.; Krohn, K.A.; Graham, M.M.; Spence, A.M. Kinetic characterization of hexokinase isoenzymes from glioma cells: Implications for FDG imaging of human brain tumors (2001), Nucl. Med. Biol., 28, 107-116.
[Palma 1996] Palma, F.; Agostini, D.; Mason, P.; Dacha, M.; Piccoli, G.; Biagiarelli, B.; Fiorani, M.; Stocchi, V. Purification and characterization of the carboxyl-domain of human hexokinase type III expressed as fusion protein (1996), Mol. Cell. Biochem., 155, 23-29.
[Bianchi 1998] Bianchi, M.; Serafini, G.; Bartolucci, E.; Giammarini, C.; Magnani, M. Enzymatic properties of overexpressed human hexokinase fragments (1998), Mol. Cell. Biochem., 189, 185-193.
[Marotta 2005] Marotta, D.E.; Anand, G.R.; Anderson, T.A.; Miller, S.P.; Okar, D.A.; Levitt, D.G.; Lange, A.J. Identification and characterization of the ATP-binding site in human pancreatic glucokinase (2005), Arch. Biochem. Biophys., 436, 23-31.
[Brocklehurst 2004] Brocklehurst, K.J.; Davies, R.A.; Agius, L. Differences in regulatory properties between human and rat glucokinase regulatory protein (2004), Biochem. J., 378, 693-697.
[Grimsby 2003] Grimsby, J.; Sarabu, R.; Corbett, W.L.; Haynes, N.E.; Bizzarro, F.T.; Coffey, J.W.; Guertin, K.R.; Hilliard, D.W.; Kester, R.F.; Mahaney, P.E.; Marcus, L.; Qi, L.; Spence, C.L.; Tengi, J.; Magnuson, M.A.; Chu, C.A.; Dvorozniak, M.T.; Matschinsky, F.M.; Grippo, J.F. Allosteric activators of glucokinase: potential role in diabetes therapy (2003), Science, 301, 370-373.
[Kamata 2004] Kamata, K.; Mitsuya, M.; Nishimura, T.; Eiki, J.; Nagata, Y. Structural basis for allosteric regulation of the monomeric allosteric enzyme human glucokinase (2004), Structure, 12, 429-438.
[Kim 2007a] Kim, Y.B.; Kalinowski, S.S.; Marcinkeviciene, J. A pre-steady state analysis of ligand binding to human glucokinase: evidence for a preexisting equilibrium (2007), Biochemistry, 46, 1423-1431.
[Jeong 2007a] Jeong, E.J.; Park, K.; Joung, H.A.; Lee, C.S.; Seol, D.W.; Chung, B.H.; Kim, M. Detection of glucose-induced conformational change in hexokinase II using fluorescence complementation assay (2007), Biotechnol. Lett., 29, 797-802.
[Gloyn 2005] Gloyn, A.L.; Odili, S.; Zelent, D.; Buettger, C.; Castleden, H.A.; Steele, A.M.; Stride, A.; Shiota, C.; Magnuson, M.A.; Lorini, R.; dAnnunzio, G.; Stanley, C.A.; Kwagh, J.; van Schaftingen, E.; Veiga-da-Cunha, M.; Barbetti, F.; Dunten, P.; Han, Y.; Grimsby, J.; Taub, R.; Ellard, S.; Hattersley, A.T. Insights into the structure and regulation of glucokinase from a novel mutation (V62M), which causes maturity-onset diabetes of the young (2005), J. Biol. Chem., 280, 14105-14113.
[Peng 2008] Peng, Q.; Zhou, Q.; Zhou, J.; Zhong, D.; Pan, F.; Liang, H. Stable RNA interference of hexokinase II gene inhibits human colon cancer LoVo cell growth in vitro and in vivo (2008), Cancer Biol. Ther., 7, 1128-1135.
[Anderka 2008] Anderka, O.; Boyken, J.; Aschenbach, U.; Batzer, A.; Boscheinen, O.; Schmoll, D. Biophysical characterization of the interaction between hepatic glucokinase and its regulatory protein - impact of physiological and pharmacological effectors (2008), J. Biol. Chem., 283, 31333-31340.
[Estalella 2008] Estalella, I.; Garcia-Gimeno, M.A.; Marina, A.; Castano, L.; Sanz, P. Biochemical characterization of novel glucokinase mutations isolated from Spanish maturity-onset diabetes of the young (MODY2) patients (2008), J. Hum. Genet., 53, 460-466.
[Jeong 2007b] Jeong, E.J.; Park, K.; Yi, S.Y.; Kang, H.J.; Chung, S.J.; Lee, C.S.; Chung, J.W.; Seol, D.W.; Chung, B.H.; Kim, M. Stress-governed expression and purification of human type II hexokinase in Escherichia coli (2007), J. Microbiol. Biotechnol., 17, 638-643.
[Agius 2008] Agius, L. Glucokinase and molecular aspects of liver glycogen metabolism (2008), Biochem. J., 414, 1-18.
[Riera 2008] Riera, A.; Ahuatzi, D.; Herrero, P.; Garcia-Gimeno, M.A.; Sanz, P.; Moreno, F. Human pancreatic beta-cell glucokinase: subcellular localization and glucose repression signalling function in the yeast cell (2008), Biochem. J., 415, 233-239.
[Veiga-da-Cunha 2009] Veiga-da-Cunha, M.; Sokolova, T.; Opperdoes, F.; Van Schaftingen, E. Evolution of vertebrate glucokinase regulatory protein from a bacterial N-acetylmuramate 6-phosphate etherase (2009), Biochem. J., 423, 323-332.
[Ralph 2008] Ralph, E.C.; Thomson, J.; Almaden, J.; Sun, S. Glucose modulation of glucokinase activation by small molecules (2008), Biochemistry, 47, 5028-5036.
[Sun 2009] Sun, S. Biochemical characterization of MODY2 glucokinase variants V62M and G72R reveals reduced enzymatic activities relative to wild-type (2009), Biochemistry, 48, 2514-2521.
[Antoine 2009] Antoine, M.; Boutin, J.A.; Ferry, G. Binding kinetics of glucose and allosteric activators to human glucokinase reveal multiple conformational states (2009), Biochemistry, 48, 5466-5482.
[Larion 2009] Larion, M.; Miller, B.G. 23-Residue C-terminal alpha-helix governs kinetic cooperativity in monomeric human glucokinase (2009), Biochemistry, 48, 6157-6165.
[Pfefferkorn 2009] Pfefferkorn, J.A.; Lou, J.; Minich, M.L.; Filipski, K.J.; He, M.; Zhou, R.; Ahmed, S.; Benbow, J.; Perez, A.G.; Tu, M.; Litchfield, J.; Sharma, R.; Metzler, K.; Bourbonais, F.; Huang, C.; Beebe, D.A.; Oates, P.J. Pyridones as glucokinase activators: identification of a unique metabolic liability of the 4-sulfonyl-2-pyridone heterocycle (2009), Bioorg. Med. Chem. Lett., 19, 3247-3252.
[Zhang 2009b] Zhang, L.; Li, H.; Zhu, Q.; Liu, J.; Chen, L.; Leng, Y.; Jiang, H.; Liu, H. Benzamide derivatives as dual-action hypoglycemic agents that inhibit glycogen phosphorylase and activate glucokinase (2009), Bioorg. Med. Chem., 17, 7301-7312.
[Ahn 2009] Ahn, K.J.; Kim, J.; Yun, M.; Park, J.H.; Lee, J.D. Enzymatic properties of the N- and C-terminal halves of human hexokinase II (2009), BMB Rep., 42, 350-355.
[Christesen 2008] Christesen, H.B.; Brusgaard, K.; Beck Nielsen, H.; Brock Jacobsen, B. Non-insulinoma persistent hyperinsulinaemic hypoglycaemia caused by an activating glucokinase mutation: hypoglycaemia unawareness and attacks (2008), Clin. Endocrinol. (Oxf.), 68, 747-755.
[Grimsby 2008] Grimsby, J.; Berthel, S.J.; Sarabu, R. Glucokinase activators for the potential treatment of type 2 diabetes (2008), Curr. Top. Med. Chem., 8, 1524-1532.
[Coghlan 2008] Coghlan, M.; Leighton, B. Glucokinase activators in diabetes management (2008), Expert Opin. Investig. Drugs, 17, 145-167.
[Molnes 2008] Molnes, J.; Bjorkhaug, L.; Sovik, O.; Njolstad, P.R.; Flatmark, T. Catalytic activation of human glucokinase by substrate binding: residue contacts involved in the binding of D-glucose to the super-open form and conformational transitions (2008), FEBS J., 275, 2467-2481.
[Beer 2009] Beer, N.L.; Tribble, N.D.; McCulloch, L.J.; Roos, C.; Johnson, P.R.; Orho-Melander, M.; Gloyn, A.L. The P446L variant in GCKR associated with fasting plasma glucose and triglyceride levels exerts its effect through increased glucokinase activity in liver (2009), Hum. Mol. Genet., 18, 4081-4088.
[Osbak 2009] Osbak, K.K.; Colclough, K.; Saint-Martin, C.; Beer, N.L.; Bellanne-Chantelot, C.; Ellard, S.; Gloyn, A.L. Update on mutations in glucokinase (GCK), which cause maturity-onset diabetes of the young, permanent neonatal diabetes, and hyperinsulinemic hypoglycemia (2009), Hum. Mutat., 30, 1512-1526.
[Zhang 2009c] Zhang, J.; Li, C.; Shi, T.; Chen, K.; Shen, X.; Jiang, H. Lys169 of human glucokinase is a determinant for glucose phosphorylation: implication for the atomic mechanism of glucokinase catalysis (2009), PLoS ONE, 4, e6304.
[Petit 2011] Petit, P.; Antoine, M.; Ferry, G.; Boutin, J.A.; Lagarde, A.; Gluais, L.; Vincentelli, R.; Vuillard, L. The active conformation of human glucokinase is not altered by allosteric activators (2011), Acta Crystallogr. Sect. D, 67, 929-935.
[Zelent 2011] Zelent, B.; Odili, S.; Buettger, C.; Zelent, D.K.; Chen, P.; Fenner, D.; Bass, J.; Stanley, C.; Laberge, M.; Vanderkooi, J.M.; Sarabu, R.; Grimsby, J.; Matschinsky, F.M. Mutational analysis of allosteric activation and inhibition of glucokinase (2011), Biochem. J., 440, 203-215.
[Bourbonais 2012] Bourbonais, F.J.; Chen, J.; Huang, C.; Zhang, Y.; Pfefferkorn, J.A.; Landro, J.A. Modulation of glucokinase by glucose, small-molecule activator and glucokinase regulatory protein: steady-state kinetic and cell-based analysis (2012), Biochem. J., 441, 881-887.
[Zelent 2012] Zelent, B.; Buettger, C.; Grimsby, J.; Sarabu, R.; Vanderkooi, J.M.; Wand, A.J.; Matschinsky, F.M. Thermal stabilty of glucokinase (GK) as influenced by the substrate glucose, an allosteric glucokinase activator drug (GKA) and the osmolytes glycerol and urea (2012), Biochim. Biophys. Acta, 1824, 769-784.
[Li 2010] Li, F.; Zhu, Q.; Zhang, Y.; Feng, Y.; Leng, Y.; Zhang, A. Design, synthesis, and pharmacological evaluation of N-(4-mono and 4,5-disubstituted thiazol-2-yl)-2-aryl-3-(tetrahydro-2H-pyran-4-yl)propanamides as glucokinase activators (2010), Bioorg. Med. Chem., 18, 3875-3884.
[Mao 2012] Mao, W.; Ning, M.; Liu, Z.; Zhu, Q.; Leng, Y.; Zhang, A. Design, synthesis, and pharmacological evaluation of benzamide derivatives as glucokinase activators (2012), Bioorg. Med. Chem., 20, 2982-2991.
[Molnes 2011] Molnes, J.; Teigen, K.; Aukrust, I.; Bjorkhaug, L.; Sovik, O.; Flatmark, T.; Njolstad, P.R. Binding of ATP at the active site of human pancreatic glucokinase--nucleotide-induced conformational changes with possible implications for its kinetic cooperativity (2011), FEBS J., 278, 2372-2386.
[Liu 2011] Liu, Q.; Shen, Y.; Liu, S.; Weng, J.; Liu, J. Crystal structure of E339K mutated human glucokinase reveals changes in the ATP binding site (2011), FEBS Lett., 585, 1175-1179.
[Wolf 2011] Wolf, A.; Agnihotri, S.; Micallef, J.; Mukherjee, J.; Sabha, N.; Cairns, R.; Hawkins, C.; Guha, A. Hexokinase 2 is a key mediator of aerobic glycolysis and promotes tumor growth in human glioblastoma multiforme (2011), J. Exp. Med., 208, 313-326.
[Larion 2012] Larion, M.; Salinas, R.; Bruschweiler-Li, L.; Miller, B.; Brüschweiler, R. Order-disorder transitions govern kinetic cooperativity and allostery of monomeric human glucokinase (2012), PLoS Biol., 10, e1001452.
[Lin 2015] Lin, H.; Zeng, J., Xie, R.; Schulz, M.J.; Tedesco, R.; Qu, J.; Erhard, K.F.; Mack, J.F.; Raha, K.; Rendina, A.R.; Szewczuk, L.M.; Kratz, P.M.; Jurewicz, A.J.; Cecconie, T.; Martens, S.; McDevitt, P.J.; Martin, J.D.; Chen, S.B.; Jiang, Y.; Nickels, L.; Schwartz, B.J.; Smallwood, A.; Zhao, B.; Campobasso, N.; Qian, Y.; Briand, J.; Rominger, C.M.; Oleykowski, C.; Hardwicke, M.A.; Luengo, J.I. Discovery of a novel 2,6-disubstituted glucosamine series of potent and selective hexokinase 2 inhibitors (2015), ACS Med. Chem. Lett., 7, 217-22.
[Zhuo 2015] Zhuo, B.; Li, Y.; Li, Z.; Qin, H.; Sun, Q.; Zhang, F.; Shen, Y.; Shi, Y.; Wang, R. PI3K/Akt signaling mediated Hexokinase-2 expression inhibits cell apoptosis and promotes tumor growth in pediatric osteosarcoma (2015), Biochem. Biophys. Res. Commun., 464, 401-406.
[Kumar 2015] Kumar, S.; Parameswaran, S.; Sharma, R.K. Novel myristoylation of the sperm-specific hexokinase 1 isoform regulates its atypical localization (2015), Biol. Open, 4, 1679-1687.
[Bryan 2015] Bryan, N.; Raisch, K. Identification of a mitochondrial-binding site on the N-terminal end of hexokinase II (2015), Biosci. Rep., 35, e00205.
[Sen 2015] Sen, S.; Kaminiski, R.; Deshmane, S.; Langford, D.; Khalili, K.; Amini, S.; Datta, P.K. Role of hexokinase-1 in the survival of HIV-1-infected macrophages (2015), Cell Cycle, 14, 980-989.
[Ermakova 2016] Ermakova, E. Structural insight into the glucokinase-ligands interactions. Molecular docking study (2016), Comput. Biol. Chem., 64, 281-296.
[Pandurangan 2016] Pandurangan, M.; Enkhtaivan, G.; Kim, D.H. Homobrassinolide induced conformational changes in hexokinase: a possible mechanism for its antidiabetic potential (2016), J. Mol. Recognit., 29, 276-280.
[Milanes 2019] Milanes, J.E.; Suryadi, J.; Abendroth, J.; Van Voorhis, W.C.; Barrett, K.F.; Dranow, D.M.; Phan, I.Q.; Patrick, S.L.; Rozema, S.D.; Khalifa, M.M.; Golden, J.E.; Morris, J.C. Enzymatic and structural characterization of the Naegleria fowleri glucokinase (2019), Antimicrob. Agents Chemother., 63, e02410-18 .
[Heneberg 2019] Heneberg, P. Redox regulation of hexokinases (2019), Antioxid. Redox Signal., 30, 415-442 .
[Casey 2016] Casey, A.K.; Miller, B.G. Kinetic Basis of carbohydrate-mediated inhibition of human glucokinase by the glucokinase regulatory protein (2016), Biochemistry, 55, 2899-2902 .
[Tesinsky 2019] Tesinsky, M.; Simcikova, D.; Heneberg, P. First evidence of changes in enzyme kinetics and stability of glucokinase affected by somatic cancer-associated variations (2019), Biochim. Biophys. Acta Proteins Proteom., 1867, 213-218 .
[Liu 2020] Liu, Y.; Li, M.; Zhang, Y.; Wu, C.; Yang, K.; Gao, S.; Zheng, M.; Li, X.; Li, H.; Chen, L. Structure based discovery of novel hexokinase 2 inhibitors (2020), Bioorg. Chem., 96, 103609 .
[Nawaz 2018] Nawaz, M.H.; Ferreira, J.C.; Nedyalkova, L.; Zhu, H.; Carrasco-Lopez, C.; Kirmizialtin, S.; Rabeh, W.M. The catalytic inactivation of the N-half of human hexokinase 2 and structural and biochemical characterization of its mitochondrial conformation (2018), Biosci. Rep., 38, BSR20171666 .
[Bao 2018] Bao, F.; Yang, K.; Wu, C.; Gao, S.; Wang, P.; Chen, L.; Li, H. New natural inhibitors of hexokinase 2 (HK2) Steroids from Ganoderma sinense (2018), Fitoterapia, 125, 123-129 .
[Aljamal 2017] Aljamal, J.; Badawneh, M. In vitro inhibition of human erythrocyte hexokinase by various hyperglycemic drugs (2017), J. Biochem. Mol. Toxicol., 31, e21910 .
[Khan 2018] Khan, M.W.; Ding, X.; Cotler, S.J.; Clarke, M.; Layden, B.T. Studies on the tissue localization of HKDC1, a putative novel fifth hexokinase, in humans (2018), J. Histochem. Cytochem., 66, 385-392 .
[Simcikova 2019] Simcikova, D.; Heneberg, P. Identification of alkaline pH optimum of human glucokinase because of ATP-mediated bias correction in outcomes of enzyme assays (2019), Sci. Rep., 9, 11422 .
[Yin 2019] Yin, X.; Choudhury, M.; Kang, J.H.; Schaefbauer, K.J.; Jung, M.Y.; Andrianifahanana, M.; Hernandez, D.M.; Leof, E.B. Hexokinase 2 couples glycolysis with the profibrotic actions of TGF-beta (2019), Sci. Signal., 12, eaax4067 .